Relations of Homo sapiens SERPINA11 in Comparative Toxicogenomics Database, through Pathway Commons

SERPINA11 is affected by 2,3,7,8-tetrachlorodibenzodioxine [PMID 21570461, 22298810, 26377647]; 8-Br-cAMP [PMID 22079614]; N(alpha)-methyl-L-tryptophan [PMID 31054353]; O-methyleugenol [PMID 32234424]; Resveratrol [PMID 23557933]; aflatoxin B1 [PMID 30157460]; benzo[a]pyrene [PMID 22316170, 26238291, 27901495, 32234424]; bis(2-ethylhexyl) phthalate [PMID 31163220]; bisphenol A [PMID 30903817]; disodium selenite [PMID 18175754]; perfluorononanoic acid [PMID 32588087]; sodium arsenite [PMID 29301061, 37682722].